lspA to pyrR operon
Bacillus subtilis 168, SubtiWiki

Genes in order:
1. lspA (BSU_15450): signal peptidase II
2. ylyB
3. pyrR (BSU_15470): transcriptional termination protein with minor uracil phosphoribosyltransferase activity
